MNXR133321: haloalkane dehalogenase

Reaction: 1-bromopropane (MNXM150028) + H2O (WATER) = H(+) (MNXM1) + 1-propanol (MNXM6396) + bromide (MNXM740736)
Mass and charge balanced.
Compounds:
- 1-bromopropane (MNXM150028; chebi:47105), C3H7Br, charge 0, SMILES CCCBr
- H2O (WATER; mnx:WATER), H2O, charge 0, SMILES [H]O[H]
- H(+) (MNXM1; mnx:PROTON), H, charge 1, SMILES [H+]
- 1-propanol (MNXM6396; chebi:28831), C3H8O, charge 0, SMILES CCCO
- bromide (MNXM740736; chebi:15858), Br, charge -1, SMILES [Br-]
EC numbers: 3.8.1.5 (haloalkane dehalogenase)

The same reaction in each source database:
- SABIO-RK 7250: H2O + 1-Bromopropane = Br- + 1-Propanol
